Organism: Cryptosporidium hominis TU502
Source: Library of Apicomplexan Metabolic Pathways (LAMP)

Enzymes:
- Fatty acid synthase I (mammlaian/fungal type); EC Number: 2.3.1.85; Gene id: Chro.30258
- Fatty acid synthase I (mammlaian/fungal type); EC Number: 2.3.1.85; Gene id: Chro.40330
- Cytosolic acetyl-CoA carboxylase (ACCase2); EC Number: 6.3.4.14; 6.4.1.2; Gene id: Chro.80425
- Acyl carrier protein; EC Number: none; Gene id: Missing in annotation

The pathway described above is: Fatty acid elongation in the cytosol (FAS I system)

The de novo biosynthesis of fatty acids takes place through the cytosolic FAS I system in mammals and fungi. In FAS I system, a single multifunctional enzyme carries out the functions of beta-ketoacyl-ACP synthase, 3-oxoacyl-ACP reductase, 3-hydroxyacyl-ACP dehydratase, Enoyl-ACP reductase and ACP-acyl transferase. This systems is also present in apicomplexans such as Toxoplasma gondii and Cryptosporidium species and it is evident from the possessions of genes for larger multifunctional fatty acid synthase I and polyketide synthases in the gene models. The phylogenetic analysis has showed that Cryptosporidium parvum fatty acid synthase is evolutionarily related to the C. parvum polyketide synthase and also phylogenetically closer to bacterial polyketide synthases than to eukaryotic fatty acid synthases [1]. This suggests that FAS I can be a possible drug target. In contrast to seven enzymatic domains of mamalian enzyme, C. parvum enzyme contains 21 domains arranged in starter unit containing fatty acid ligase and an acyl-carrier protein, three elongation modules each containing five enzymatic domains performing above mentioned functions and an acyl carrier protein domain and the termination domain [2]. The cloning, expression and substrate inhibition studies of recombinant loading unit of C. parvum FASI by Zhu et al has showed that the potential substrates are fatty acids of C12-C24 chain length with higher preference for C16 suggesting the role for apicomplexan FAS I in elongation rather than de novo biosynthesis [3]. On the basis of the presence of three functional elongation modules and the preference for C16 as substrate, it has been suggested that this enzyme catalyses three cycles of elongation adding 6 carbon chain length and produces C22 fatty acids [4]. Although it is not feasible to identify the products of even larger polyketide synthase of C. parvum, it has been identified that these also prefer long-chain fatty acids with increased affinity for C16 palmitoic acid [5].

Sources and fates of metabolites:
- substrate Fatty acid (upto C16), from Host
- product Fatty acid (upto C22), used in Fatty acid elongation in the ER, Phosphatidylethanolamine and phosphatidylserine metabolism
- substrate Acetyl-CoA, from Pyruvate metabolism
- substrate ACP, from CoA biosynthesis
